MNXR148204: geranoyl-CoA:carbon-dioxide ligase (ADP-forming)

Reaction: hydrogencarbonate (MNXM1094693) + geranoyl-CoA (MNXM1371415) + ATP (MNXM3) = 3-(4-methylpent-3-en-1-yl)pent-2-enedioyl-CoA (MNXM1371391) + H(+) (MNXM1) + ADP (MNXM40333) + phosphate (MNXM9)
Mass and charge balanced.
EC numbers: 6.4.1.5 (geranoyl-CoA carboxylase)

The same reaction in each source database:
- KEGG R03494 (geranoyl-CoA:carbon-dioxide ligase (ADP-forming)): ATP + Geranoyl-CoA + HCO3- <=> ADP + Orthophosphate + 3-(4-Methylpent-3-en-1-yl)pent-2-enedioyl-CoA
- Rhea 17701: geranoyl-CoA + hydrogencarbonate + ATP = 3-(4-methylpent-3-en-1-yl)pent-2-enedioyl-CoA + ADP + phosphate + H(+)
